Compound: (R)-2-Hydroxyisocaproate
KEGG compound C03264
Also called: D-2-Hydroxyisocaproate; (R)-2-Hydroxy-4-methylpentanoate; (2R)-2-Hydroxy-4-methylpentanoic acid; D-Leucate

Properties
Formula: C6H12O3
Exact mass: 132.0786
Mol weight: 132.16

Reactions
Isocaproyl-CoA + (R)-2-Hydroxyisocaproate <=> Isocaproate + (R)-2-Hydroxyisocaproyl-CoA (R11462, EC 2.8.3.24)

Classification
Lipids > FA  Fatty acyls > FA01 Fatty Acids and Conjugates > FA0105 Hydroxy fatty acids

Cross-references
CAS: 20312-37-2
PubChem: 6128
LIPIDMAPS: LMFA01050402
PDB-CCD: 2RH[PDBj]
NIKKAJI: J84.593K
